Relations of Homo sapiens DHFR in PhosphoSitePlus, through Pathway Commons

DHFR has its phosphorylation controlled by CSNK2A1 [PMID 25814448, 30961929].